Organism: Homo sapiens
Modification: phosphorylation

Substrates and sites (the sources may list a subunit or partner of the modifying enzyme):
- AKT1: Thr308 [PhosphoSite]; Ser473 [PhosphoSite]
- [this protein]: Tyr749 [HPRD, KEA, PhosphoSite, SIGNOR, phosphoELM; PMID 8702477]; Tyr753 [HPRD, KEA, PhosphoSite, SIGNOR, phosphoELM; PMID 8702477]; Tyr754 [HPRD, KEA, PhosphoSite, SIGNOR, phosphoELM; PMID 8702477]
- MLKL: Tyr376 [PhosphoSite, SIGNOR; PMID 31230815]
- STAT3: Tyr705 [PhosphoSite]
- STAT5A: Tyr694 [PhosphoSite]
- STAT5B: Tyr699 [PhosphoSite]

Enzyme: MERTK
Protein name: Tyrosine-protein kinase Mer